OptFlux repository model iJW145: Pyruvate metabolism
Organism: Mycoplasmoides pneumoniae M129
2 reactions and 1 gene.
The model file names no subsystems; reactions are grouped by the subsystem or pathway that their identifiers have in BiGG, VMH, KEGG or MetaCyc, so a group may be only a fragment of its pathway.

reaction | equation | compartment | EC | gene rule | PMID
IR09792: pyruvate kinase 3 | dCDP + H+ + Phosphoenolpyruvate => dCTP + Pyruvate | cytosol | - | MPN303 | -
IR09793: pyruvate kinase 4 | H+ + Phosphoenolpyruvate + dTDP => dTTP + Pyruvate | cytosol | - | MPN303 | -